# CXCR3
Organism: Homo sapiens
Protein name: C-X-C chemokine receptor type 3

Ligands in cell-cell communication lists:
1. CXCL10 (C-X-C motif chemokine 10): listed by Baccin 2019 (via LIANA), CellCall (via LIANA), CellChatDB (via LIANA), CellChatDB v2, CellPhoneDB (via LIANA), CellPhoneDB v5, CellTalkDB, Cellinker (via LIANA), ConnectomeDB2025, EMBRACE (via LIANA), Guide to Pharmacology (via LIANA), HPMR (via LIANA), ICELLNET (via LIANA), ICELLNET v2, Kirouac 2010 (via LIANA), LIANA consensus, LRdb, NicheNet v1, NicheNet v2, OmniPath ligrecextra, Pavlicev 2017, Qiao 2014, Ramilowski 2015, connectomeDB2020, iTALK; CXCL signalling; secreted signaling; KEGG: hsa04060; Signaling by Chemokines; ligand-receptor; Chemokine: CXC; secreted ligand; literature supported; stimulation; cytokine; PMID 24218476, 12884299, 10699158, 9625760, 9064356, 9660793, 15761110, 12571234, 10233762, 10556837, 28724396, 12750173, 16189514, 12782716, 38012179
2. CXCL11 (C-X-C motif chemokine 11): listed by Baccin 2019 (via LIANA), CellCall (via LIANA), CellChatDB (via LIANA), CellChatDB v2, CellPhoneDB (via LIANA), CellPhoneDB v5, CellTalkDB, Cellinker (via LIANA), ConnectomeDB2025, Guide to Pharmacology (via LIANA), ICELLNET (via LIANA), ICELLNET v2, Kirouac 2010 (via LIANA), LIANA consensus, LRdb, NicheNet v1, NicheNet v2, OmniPath ligrecextra, Pavlicev 2017, Qiao 2014, Ramilowski 2015, connectomeDB2020, iTALK; CXCL signalling; secreted signaling; KEGG: hsa04060; Signaling by Chemokines; ligand-receptor; Chemokine: CXC; secreted ligand; literature supported; stimulation; cytokine; PMID 24218476, 12884299, 10699158, 15761110, 15273303, 9625760, 10556837, 12750173, 16189514, 12782716, 38177682, 11259614
3. CXCL9 (C-X-C motif chemokine 9): listed by Baccin 2019 (via LIANA), CellCall (via LIANA), CellChatDB (via LIANA), CellChatDB v2, CellPhoneDB (via LIANA), CellPhoneDB v5, CellTalkDB, Cellinker (via LIANA), ConnectomeDB2025, Guide to Pharmacology (via LIANA), ICELLNET (via LIANA), ICELLNET v2, Kirouac 2010 (via LIANA), LIANA consensus, LRdb, NicheNet v1, NicheNet v2, OmniPath ligrecextra, Pavlicev 2017, Qiao 2014, Ramilowski 2015, connectomeDB2020, iTALK; CXCL signalling; secreted signaling; KEGG: hsa04060; Signaling by Chemokines; ligand-receptor; Chemokine: CXC; secreted ligand; literature supported; stimulation; cytokine; PMID 24218476, 12884299, 10699158, 9064356, 9660793, 15761110, 12782716, 10556837, 12750173, 9625760, 11259614
4. PF4 (Platelet factor 4): listed by Baccin 2019 (via LIANA), CellCall (via LIANA), CellChatDB (via LIANA), CellChatDB v2, CellPhoneDB (via LIANA), CellPhoneDB v5, CellTalkDB, Cellinker (via LIANA), ConnectomeDB2025, EMBRACE (via LIANA), ICELLNET (via LIANA), ICELLNET v2, LIANA consensus, LRdb, NicheNet v1, NicheNet v2, OmniPath ligrecextra, Qiao 2014, Ramilowski 2015, connectomeDB2020, iTALK; CXCL signalling; secreted signaling; KEGG: hsa04060; ligand-receptor; Chemokine: CXC; secreted ligand; literature supported; predicted; stimulation; PMID 24218476, 12782716, 21655676, 10699158
5. CCL11 (Eotaxin): listed by Baccin 2019 (via LIANA), CellCall (via LIANA), CellTalkDB, Cellinker (via LIANA), ConnectomeDB2025, EMBRACE (via LIANA), Guide to Pharmacology (via LIANA), ICELLNET (via LIANA), ICELLNET v2, LIANA consensus, LRdb, NicheNet v1, NicheNet v2, OmniPath ligrecextra, Pavlicev 2017, Qiao 2014, Ramilowski 2015, connectomeDB2020, iTALK; Chemokine: CC; secreted ligand; literature supported; inhibition; cytokine; PMID 22633458, 9660793, 12884299
6. CXCL13 (C-X-C motif chemokine 13): listed by Baccin 2019 (via LIANA), CellCall (via LIANA), CellChatDB (via LIANA), CellChatDB v2, CellTalkDB, Cellinker (via LIANA), ConnectomeDB2025, ICELLNET (via LIANA), ICELLNET v2, LIANA consensus, LRdb, NicheNet v1, NicheNet v2, OmniPath ligrecextra, Qiao 2014, Ramilowski 2015, connectomeDB2020, iTALK; CXCL signalling; secreted signaling; KEGG: hsa04060; Chemokine: CXC; secreted ligand; literature supported; predicted; stimulation; cytokine; PMID 22633458, 11554781, 16189514
7. CCL13 (C-C motif chemokine 13): listed by Baccin 2019 (via LIANA), CellCall (via LIANA), CellTalkDB, Cellinker (via LIANA), ConnectomeDB2025, Guide to Pharmacology (via LIANA), LIANA consensus, LRdb, NicheNet v1, NicheNet v2, OmniPath ligrecextra, Qiao 2014, Ramilowski 2015, connectomeDB2020, iTALK; secreted ligand; literature supported; stimulation; cytokine; PMID 9660793
8. CCL20 (C-C motif chemokine 20): listed by Baccin 2019 (via LIANA), CellCall (via LIANA), CellPhoneDB (via LIANA), CellTalkDB, Cellinker (via LIANA), ConnectomeDB2025, Guide to Pharmacology (via LIANA), LIANA consensus, LRdb, NicheNet v1, NicheNet v2, OmniPath ligrecextra, Ramilowski 2015, connectomeDB2020, iTALK; secreted ligand; literature supported; stimulation; cytokine; PMID 26198319, 32196115, 32103204, 9660793
9. CCL5 (C-C motif chemokine 5): listed by Baccin 2019 (via LIANA), CellCall (via LIANA), CellTalkDB, Cellinker (via LIANA), EMBRACE (via LIANA), Guide to Pharmacology (via LIANA), LIANA consensus, LRdb, NicheNet v1, NicheNet v2, OmniPath ligrecextra, Qiao 2014, Ramilowski 2015, connectomeDB2020, iTALK; secreted ligand; literature supported; stimulation; cytokine; PMID 26198319, 32196115, 32103204, 9660793
10. CCL7 (C-C motif chemokine 7): listed by Baccin 2019 (via LIANA), CellCall (via LIANA), CellTalkDB, Cellinker (via LIANA), EMBRACE (via LIANA), Guide to Pharmacology (via LIANA), LIANA consensus, LRdb, NicheNet v1, NicheNet v2, OmniPath ligrecextra, Qiao 2014, Ramilowski 2015, connectomeDB2020, iTALK; secreted ligand; literature supported; inhibition; cytokine; PMID 9660793
11. CXCL12 (Stromal cell-derived factor 1): listed by CellCall (via LIANA), CellPhoneDB (via LIANA), CellTalkDB, Cellinker (via LIANA), ConnectomeDB2025, EMBRACE (via LIANA), Guide to Pharmacology (via LIANA), LIANA consensus, LRdb, NicheNet v1, NicheNet v2, OmniPath ligrecextra, Ramilowski 2015, connectomeDB2020, iTALK; secreted ligand; literature supported; stimulation; cytokine; PMID 26198319, 32196115, 32103204, 9660793
12. CCL19 (C-C motif chemokine 19): listed by Baccin 2019 (via LIANA), CellCall (via LIANA), CellPhoneDB (via LIANA), CellTalkDB, Cellinker (via LIANA), Guide to Pharmacology (via LIANA), LIANA consensus, LRdb, NicheNet v1, NicheNet v2, OmniPath ligrecextra, Ramilowski 2015, connectomeDB2020, iTALK; secreted ligand; literature supported; stimulation; cytokine; PMID 9660793
13. CCL21 (C-C motif chemokine 21): listed by Baccin 2019 (via LIANA), CellCall (via LIANA), CellTalkDB, Cellinker (via LIANA), ConnectomeDB2025, LIANA consensus, NicheNet v1, NicheNet v2, OmniPath ligrecextra, Pavlicev 2017, Ramilowski 2015, connectomeDB2020, iTALK; secreted ligand; inferred from the human pair; literature supported; stimulation; cytokine; PMID 11907075, 10556837, 11225989, 9653165, 26888559
14. PF4V1 (Platelet factor 4 variant): listed by CellCall (via LIANA), CellChatDB (via LIANA), CellChatDB v2, ConnectomeDB2025, ICELLNET (via LIANA), ICELLNET v2, LIANA consensus, NicheNet v2, OmniPath ligrecextra, connectomeDB2020; CXCL signalling; secreted signaling; KEGG: hsa04060; Chemokine: CXC; secreted ligand; stimulation; PMID 22633458, 28859966, 12782716
15. GNAI2 (Guanine nucleotide-binding protein G(i) subunit alpha-2): listed by CellTalkDB, EMBRACE (via LIANA), LIANA consensus, LRdb, OmniPath ligrecextra, Ramilowski 2015, iTALK; putative; PMID 32196115
16. TAC1 (Protachykinin-1): listed by Kirouac 2010 (via LIANA), OmniPath ligrecextra
17. AGT (Angiotensinogen): listed by NicheNet v1; predicted
18. ANXA1 (Annexin A1): listed by NicheNet v1; predicted
19. APLN (Apelin): listed by NicheNet v1; predicted
20. APP (Amyloid-beta precursor protein): listed by NicheNet v1; predicted
21. C3 (Complement C3): listed by NicheNet v1; predicted
22. C5 (Complement C5): listed by NicheNet v1; predicted
23. CCL25 (C-C motif chemokine 25): listed by NicheNet v1; predicted
24. CCL27 (C-C motif chemokine 27): listed by NicheNet v1; predicted
25. CCL28 (C-C motif chemokine 28): listed by NicheNet v1; predicted
26. CCL8 (C-C motif chemokine 8): listed by OmniPath ligrecextra; stimulation; PMID 9660793
27. CORT (Cortistatin): listed by NicheNet v1; predicted
28. CXCL10 (IP-10): listed by Kirouac 2010
29. CXCL11 (I-TAC): listed by Kirouac 2010
30. CXCL16 (C-X-C motif chemokine 16): listed by NicheNet v1; predicted
31. CXCL2 (C-X-C motif chemokine 2): listed by NicheNet v1; predicted
32. CXCL3 (C-X-C motif chemokine 3): listed by NicheNet v1; predicted
33. CXCL5 (C-X-C motif chemokine 5): listed by NicheNet v1; predicted
34. CXCL6 (C-X-C motif chemokine 6): listed by NicheNet v1; predicted
35. CXCL9 (MIG): listed by Kirouac 2010
36. GAL (Galanin peptides): listed by NicheNet v1; predicted
37. HEBP1 (Heme-binding protein 1): listed by NicheNet v1; predicted
38. INSL5 (Insulin-like peptide INSL5): listed by NicheNet v1; predicted
39. KNG1 (Kininogen-1): listed by NicheNet v1; predicted
40. NMS (Neuromedin-S): listed by NicheNet v1; predicted
41. NMU (Neuromedin-U): listed by NicheNet v1; predicted
42. NPB (Neuropeptide B): listed by NicheNet v1; predicted
43. NPW (Neuropeptide W): listed by NicheNet v1; predicted
44. NPY (Pro-neuropeptide Y): listed by NicheNet v1; predicted
45. PDYN (Proenkephalin-B): listed by NicheNet v1; predicted
46. PENK (Proenkephalin-A): listed by NicheNet v1; predicted
47. PGLYRP1 (Peptidoglycan recognition protein 1): listed by ConnectomeDB2025; PMID 30713770
48. PMCH (Pro-MCH): listed by NicheNet v1; predicted
49. PNOC (Prepronociceptin): listed by NicheNet v1; predicted
50. POMC (Pro-opiomelanocortin): listed by NicheNet v1; predicted
51. PPBP (Platelet basic protein): listed by NicheNet v1; predicted
52. PPY (Pancreatic polypeptide prohormone): listed by NicheNet v1; predicted
53. PYY (Peptide YY): listed by NicheNet v1; predicted
54. RLN3 (Relaxin-3): listed by NicheNet v1; predicted
55. S100A4 (Protein S100-A4): listed by ConnectomeDB2025; PMID 30713770
56. SAA1 (Serum amyloid A-1 protein): listed by NicheNet v1; predicted
57. SST (Somatostatin): listed by NicheNet v1; predicted